Pathway figure: Growth factors stimulation induces the PI3K/Akt/mTORC1 pathway
Paper: Macropinocytosis: mechanism and targeted therapy in cancers. Feng Xiao, et al. Am J Cancer Res. 2021;11(1):14-30. PMC7840718, F2
Possible Homo sapiens genes, matched automatically to the figure's text: TSC2, TSC1, RHEB

Caption: Growth factors stimulation induces the PI3K/Akt/mTORC1 pathway. CK2 can enhance the PI3K/Akt/mTORC1 signaling pathway by phosphorylating and activating Akt. Therefore, the CK2 inhibitor, silmitasertib, can result in mTORC1 inhibition. Akt inactivates tuberous sclerosis complex 2 (TSC2) through phosphorylation, leading to TSC1/2 separation from the lysosomal membrane. Rheb and Rag activation can activate and recruit mTORC1 on the lysosomal membrane, and thereby stimulates protein synthesis and cell growth.
